Class: enzyme

Ligands:
1. IRAK-1/4 inhibitor (inhibitor, inhibition; pIC50 6.5; human; PMID 16563752)
2. Takinib (inhibitor, inhibition; pIC50 6.4; human; PMID 28820959)
3. belizatinib (inhibitor, inhibition; pKd 8.2; human; PMID 22734674)
4. compound 1 [WO2012007375] (inhibitor, inhibition; pIC50 7.3; human)
5. compound 7 [WO2012007375] (inhibitor, inhibition; pIC50 6.0; human)
6. nacresertib (inhibitor, inhibition; pIC50 5.4; human)

Target: interleukin 1 receptor associated kinase 1
Family: Interleukin-1 receptor-associated kinase (IRAK) family
Genes: human IRAK1; mouse Irak1; rat Irak1